Major in vivo approaches for tolerance induction and suppression of inhibitor formation in hemophilia
Innovative Approaches for Immune Tolerance to Factor VIII in the Treatment of Hemophilia A. Alexandra Sherman, et al. Front Immunol. 2017;8:1604. PMC5705551, F1

Major in vivo approaches for tolerance induction and suppression of inhibitor formation in hemophilia. (A) Administration of the widely used clinical immunosuppressant, rapamycin, results in the selective deletion of CD4+ T-helper cells and enrichment of FoxP3+regulatory T cell (Treg), exploiting differential use of the mTOR pathway. (B) Oral tolerance by lettuce encapsulated clotting factor leads to the suppression of inhibitors by at least two subsets of Treg: CD4+CD25−LAP+FoxP3− and CD4+CD25+FoxP3+ Treg. Antigen presentation by gut resident CD103+ dendritic cell (DC), as well as plasmacytoid DCs (pDCs), supports Treg induction. (C) Hepatic gene transfer by adeno-associated viral (AAV) or lentiviral vector induces tolerance by multiple mechanisms, which include programmed cell death of CD4+ T-helper cells and the induction of FoxP3+ Treg. An important role for initial antigen presentation in the liver draining portal/celiac lymph nodes by professional as well as liver resident antigen-presenting cells (APCs) is indicated.

Possible Homo sapiens genes, matched automatically to the figure's text: APC, CD80, CD86, MTOR, PDC, LAP, FOXP3, CD4, BCR
Possible Mus musculus genes, matched automatically to the figure's text: Apc, Cd80, Cd86, Mtor, Pdc, Foxp3, Cd4, Bcr
